MNXR162056: Phospholipid: diacylglycerol acyltransferase (16:0/16:0/18:3(6Z,9Z,12Z))

Reaction: Phosphatidylethanolamine(18:1(9Z)/18:3(6Z,9Z,12Z)) (MNXM1093881) + 1,2-dihexadecanoyl-sn-glycerol (MNXM3132) = Triacylglycerol (16:0/16:0/18:3(6Z,9Z,12Z)) (MNXM1094175) + 1-Oleoylglycerophosphoethanolamine (Delta 9) (MNXM9584)
Not balanced or not checked.
Compounds:
- Phosphatidylethanolamine(18:1(9Z)/18:3(6Z,9Z,12Z)) (MNXM1093881; biggM:pe1819Z183n6)
- 1,2-dihexadecanoyl-sn-glycerol (MNXM3132; chebi:82929), C35H68O5, charge 0, SMILES CCCCCCCCCCCCCCCC(=O)OC[C@H](CO)OC(=O)CCCCCCCCCCCCCCC
- Triacylglycerol (16:0/16:0/18:3(6Z,9Z,12Z)) (MNXM1094175; biggM:tag160160183n6)
- 1-Oleoylglycerophosphoethanolamine (Delta 9) (MNXM9584; biggM:peole_hs), C23H46NO7P, charge 0, SMILES CCCCCCCC/C=C/CCCCCCCC(=O)OCC(O)COP(=O)(O)OCCN

The same reaction in each source database:
- BiGG PLDAGAT_PALM_PALM_GLNA_PE_14_c (Phospholipid: diacylglycerol acyltransferase (16:0/16:0/18:3(6Z,9Z,12Z))): 1-Acyl-sn-glycero-3-phosphoethanolamine (n-C18:1) + Triacylglycerol (16:0/16:0/18:3(6Z,9Z,12Z)) = 1,2-Diacyl-sn-glycerol (dihexadecanoyl, n-C16:0) + Phosphatidylethanolamine(18:1(9Z)/18:3(6Z,9Z,12Z))
